Receptor: RAMP3
Organism: Homo sapiens
Protein name: Receptor activity-modifying protein 3

Ligands in cell-cell communication lists:
- ADM (Pro-adrenomedullin): listed by CellPhoneDB v5, CellTalkDB, Cellinker (via LIANA), ConnectomeDB2025, Guide to Pharmacology (via LIANA), LIANA consensus, LRdb, NicheNet v1, NicheNet v2, OmniPath ligrecextra, Qiao 2014, connectomeDB2020; Signaling by Adrenomedullin; ligand-receptor; secreted ligand; predicted; stimulation; PMID 14712479, 30139742, 12565884, 15692146, 27013657, 11693189, 32296767, 27391260, 10347248
- ADM2 (Protein ADM2): listed by CellTalkDB, Cellinker (via LIANA), ConnectomeDB2025, Guide to Pharmacology (via LIANA), LIANA consensus, LRdb, NicheNet v1, NicheNet v2, OmniPath ligrecextra, connectomeDB2020; secreted ligand; predicted; stimulation; PMID 27013657, 30139742, 21658025, 20596793, 29059473, 32296767
- IAPP (Islet amyloid polypeptide): listed by CellTalkDB, ConnectomeDB2025, Guide to Pharmacology (via LIANA), LIANA consensus, LRdb, NicheNet v1, NicheNet v2, OmniPath ligrecextra, Ramilowski 2015, iTALK; putative; predicted; stimulation; PMID 25409149, 37537379, 24169554
- CALCA (Calcitonin gene-related peptide 1): listed by CellTalkDB, Cellinker (via LIANA), ConnectomeDB2025, Guide to Pharmacology (via LIANA), LRdb, NicheNet v1, NicheNet v2, OmniPath ligrecextra; predicted; stimulation; PMID 30139742, 12565884, 14722252, 15692146, 18599553, 11033437, 11693189, 10347248
- CALCB (Calcitonin gene-related peptide 2): listed by CellTalkDB, ConnectomeDB2025, Guide to Pharmacology (via LIANA), LIANA consensus, LRdb, NicheNet v1, NicheNet v2, OmniPath ligrecextra; predicted; stimulation; PMID 26423127, 15692146, 18599553, 11693189, 10347248
- CGA (Glycoprotein hormones alpha chain): listed by CellTalkDB, LIANA consensus, LRdb, NicheNet v1, NicheNet v2, OmniPath ligrecextra; predicted; PMID 32196115
- FSHB (Follitropin subunit beta): listed by CellTalkDB, LIANA consensus, LRdb, NicheNet v1, NicheNet v2, OmniPath ligrecextra; predicted; PMID 32196115
- GHRH (Somatoliberin): listed by CellTalkDB, LIANA consensus, LRdb, NicheNet v1, NicheNet v2, OmniPath ligrecextra; predicted; PMID 32196115
- INSL3 (Insulin-like 3): listed by CellTalkDB, LIANA consensus, LRdb, NicheNet v1, NicheNet v2, OmniPath ligrecextra; predicted; PMID 32196115
- LHB (Lutropin subunit beta): listed by CellTalkDB, LIANA consensus, LRdb, NicheNet v1, NicheNet v2, OmniPath ligrecextra; predicted; PMID 32196115
- PTH (Parathyroid hormone): listed by CellTalkDB, LIANA consensus, LRdb, NicheNet v1, NicheNet v2, OmniPath ligrecextra; predicted; PMID 32196115
- PTHLH (Parathyroid hormone-related protein): listed by CellTalkDB, LIANA consensus, LRdb, NicheNet v1, NicheNet v2, OmniPath ligrecextra; predicted; PMID 32196115
- SCT (Secretin): listed by CellTalkDB, LIANA consensus, LRdb, NicheNet v1, NicheNet v2, OmniPath ligrecextra; predicted; PMID 32196115
- TSHB (Thyrotropin subunit beta): listed by CellTalkDB, LIANA consensus, LRdb, NicheNet v1, NicheNet v2, OmniPath ligrecextra; predicted; PMID 32196115
- ADCYAP1 (Pituitary adenylate cyclase-activating polypeptide): listed by CellTalkDB, LIANA consensus, LRdb, NicheNet v1, OmniPath ligrecextra; predicted; PMID 23745705
- AVP (Vasopressin-neurophysin 2-copeptin): listed by CellTalkDB, LIANA consensus, LRdb, NicheNet v1, OmniPath ligrecextra; predicted; PMID 32196115
- CRH (Corticotropin-releasing hormone): listed by CellTalkDB, LIANA consensus, LRdb, NicheNet v1, OmniPath ligrecextra; predicted; PMID 32196115
- GCG (Pro-glucagon): listed by CellTalkDB, LIANA consensus, LRdb, NicheNet v1, OmniPath ligrecextra; predicted; PMID 19886671
- GIP (Gastric inhibitory polypeptide): listed by CellTalkDB, LIANA consensus, LRdb, NicheNet v1, OmniPath ligrecextra; predicted; PMID 32196115
- NPS (Neuropeptide S): listed by CellTalkDB, LIANA consensus, LRdb, NicheNet v2, OmniPath ligrecextra; PMID 32196115
- POMC (Pro-opiomelanocortin): listed by CellTalkDB, LIANA consensus, LRdb, NicheNet v1, OmniPath ligrecextra; predicted; PMID 32196115
- PTH2 (Tuberoinfundibular peptide of 39 residues): listed by CellTalkDB, LIANA consensus, LRdb, NicheNet v2, OmniPath ligrecextra; PMID 12446722
- RLN2 (Prorelaxin H2): listed by CellTalkDB, LIANA consensus, LRdb, NicheNet v1, OmniPath ligrecextra; predicted; PMID 32196115
- RLN3 (Relaxin-3): listed by CellTalkDB, LIANA consensus, LRdb, NicheNet v1, OmniPath ligrecextra; predicted; PMID 32196115
- VIP (VIP peptides): listed by CellTalkDB, LIANA consensus, LRdb, NicheNet v1, OmniPath ligrecextra; predicted; PMID 23745705
- DCLK3 (Serine/threonine-protein kinase DCLK3): listed by Cellinker (via LIANA)
- RLN1 (Prorelaxin H1): listed by NicheNet v1; predicted